Pathway: GMP biosynthesis
Organism: Methanopyrus kandleri (strain AV19 / DSM 6324 / JCM 9639 / NBRC 100938)

Class: Purine metabolism

Sub-pathway: GMP from XMP (L-Gln route)
Step 1 of 1: GMP synthase [glutamine-hydrolyzing] subunit A, gene guaAA (MK0551), UniProt Q8TXV8, EC 6.3.5.2
  XMP + L-glutamine + ATP + H2O = GMP + L-glutamate + AMP + diphosphate + 2 H(+) [RHEA:11680]
  Evidence for the pathway: by sequence model
Step 1 of 1: GMP synthase [glutamine-hydrolyzing] subunit B, gene guaAB (MK0363), UniProt Q8TYD7, EC 6.3.5.2
  XMP + L-glutamine + ATP + H2O = GMP + L-glutamate + AMP + diphosphate + 2 H(+) [RHEA:11680]
